a trans-delta2-cis,cis-delta17,29-C48:3-[acp] (cpd28623) in ModelSEED biochemistry

formula C62H114N3O9PR2S, charge 0; SMILES *[NH2+][C@@H](COP(=O)([O-])OCC(C)(C)[C@@H](O)C(=O)NCCC(=O)NCCSC(=O)/C=C/CCCCCCCCCCCCC/C=C\CCCCCCCCCC/C=C\CCCCCCCCCCCCCCCCCC)C(*)=O

Synonyms: trans-D2-cis-cis-D17-29-C48-3-ACPs

MetaCyc trans-D2-cis-cis-D17-29-C48-3-ACPs

Formed in:
- a cis,cis-delta17,29-3-hydroxyC48:2-[acp] <=> H2O + a trans-delta2-cis,cis-delta17,29-C48:3-[acp] (rxn26697, EC 4.2.1.M2)
Consumed in:
- NADH + H+ + a trans-delta2-cis,cis-delta17,29-C48:3-[acp] <=> NAD + a cis,cis-delta17,29-C48:2-[acp] (rxn26705, EC 1.3.1.10)